# alpha-Eucaine
KEGG compound C14166

Properties
- Formula: C19H27NO4
- Exact mass: 333.1940
- Mol weight: 333.42

Pathways
- Local analgesics (map07015)

Comment
- beta-Eucaine

Cross-references
- CAS: 470-68-8
- PubChem: 7846978
- NIKKAJI: J2.788.083E
